# N-(Hydroxymethyl)urea
KEGG compound C06384

[Properties]
  Formula: C2H6N2O2
  Exact mass: 90.0429
  Mol weight: 90.08

[Reactions]
  Methylenediurea + 2 H2O <=> N-(Hydroxymethyl)urea + CO2 + 2 Ammonia (R05169, EC 3.5.3.21)
  N-(Aminomethyl)urea + H2O <=> N-(Hydroxymethyl)urea + Ammonia (R05172, EC 3.5.1.141, 3.5.3.21)

[Cross-references]
  CAS: 1000-82-4
  PubChem: 8620
  NIKKAJI: J56.143F
